Organism: Homo sapiens

Regulation collected from pathway and interaction resources:
1. ATM (Serine-protein kinase ATM) acts on [this gene product] [SPIKE; PMID 17525332]
2. AR (Androgen receptor) regulates transcription of [this gene product] [HTRIdb; PMID 20610535]
3. TP53 (Cellular tumor antigen p53) regulates transcription of [this gene product] [PAZAR, ReMap, DoRothEA confidence B; PMID 21394211]
4. Binding partners, no direction known: PPP1CC [HINT, Lit-BM-17; PMID 23080069, 33961781, 26186194]

Intercellular roles and location: intracellular

Target: PHACTR4
Identifier: Q8IZ21
Protein name: Phosphatase and actin regulator 4